Organism: Homo sapiens
Source: CORUM
Purification: x-ray crystallography
Reference: PMID 22307388

Subunits (5):
- CETN3 (centrin 3): Centrin-3
- ENY2 (ENY2 transcription and export complex 2 subunit): Transcription and mRNA export factor ENY2
- MCM3AP (minichromosome maintenance complex component 3 associated protein): Germinal-center associated nuclear protein
- PCID2 (PCI domain containing 2): PCI domain-containing protein 2
- SEM1 (SEM1 26S proteasome subunit): 26S proteasome complex subunit SEM1

Complex: PCID2-ENY2-GANP-SEM1-CETN3 complex
Functions: protein kinase A binding
